Connections of Metabolic Pathways with PTM Reactions through Intermediate Metabolites and Impact of Growth Factor Signaling on Modulation of Glucose Metabolism
Exploring the Influence of Cell Metabolism on Cell Fate through Protein Post-translational Modifications. Oscar A. Tarazona, et al. Dev Cell. ;54(2):282-292. PMC7458154, F1

(A) Diagram depicting the interplay between some of the cell metabolic pathways with some of the fundamental protein post-translational modification reactions known to modulate protein functions. DNA methylation is also included, since DNA methylation and protein methylation share the same methyl donor substrates and also the metabolites needed for demethylation. Intermediate metabolites that affect the rate of these reactions are in red. This diagram is not meant to be comprehensive, as many other metabolites can affect the rate of these reactions; however, the metabolites highlighted here are some of the best understood, and a comprehensive listing of all other metabolites is beyond the scope of this review. Stoichiometry of ATP and NADH production per molecule of glucose is omitted for simplicity. Uptake of acetate from the extracellular space is omitted for simplicity as well, but it is noteworthy that an endogenous pyruvate by keto acid dehydrogenases (such as PDH, pyruvate dehydrogenase). B-Ox, β-oxidation pathway; HBP, hexosamine biosynthesis pathway; PPP, pentode phosphate pathway; ROS, reactive oxygen species; TCA, tricarboxylic acid cycle; SAM, S-adenosyl methionine; UDP-GLcNAc, uridine diphosphate N-acetylglucosamine.(B) A simplified generalized schematic of glycolysis upregulation by growth factor signaling, focusing on the intracellular connections between some of the major players controlling cellular metabolism, such as AKT, AMPK, ERK, mTOR, PI3K, and RAS kinases and FOXO1/3a, MYC, and HIF1α transcription factors. Glucose metabolism is profoundly affected by AKT, mTORC1, and AMPK signaling cascades, which involve the phosphorylation activation/inhibition of many enzymes and transcription factors, which then shape the cell metabolic landscape of a cell; here only major regulatory proteins were included for simplicity.

Text mining of the figure suggests these Homo sapiens genes: TSC2, TSC1, FOXO1, MYC, HIF1A
Text mining of the figure suggests these Mus musculus genes: ras, Tsc2, Tsc1, Foxo1, Myc, Hif1a
